2-chlorobiphenyl
Homo sapiens, Comparative Toxicogenomics Database, MeSH C055142

2-chlorobiphenyl results in decreased activity of protein:
- CYP1A2 (PMID 15916432)

2-chlorobiphenyl analog results in increased activity of protein:
- NR1I3 (PMID 26231822)

2-chlorobiphenyl results in increased activity of protein:
- NR1I3 (PMID 26231822)

Interactions in context:
- 2-chlorobiphenyl inhibits the reaction [Metribolone results in increased activity of AR protein] (PMID 18324785)
